hdfR regulon
Escherichia coli K-12 MG1655, CoryneRegNet 7

Regulator gene: b4480, DNA-binding transcriptional dual regulator HdfR

Activated targets (3):
Operon starting at b3212
  - gltB (b3212), glutamate synthase subunit GltB: experimental (RegulonDB)
  - gltD (b3213), glutamate synthase subunit GltD: experimental (RegulonDB)
  - gltF (b3214), periplasmic protein GltF: experimental (RegulonDB)

Repressed targets (2):
Operon starting at b1892
  - flhD (b1892), DNA-binding transcriptional dual regulator FlhD: experimental (RegulonDB)
  - flhC (b1891), DNA-binding transcriptional dual regulator FlhC: experimental (RegulonDB)
